Data on one enzyme class from the literature (BRENDA) (part 1 of 9)

Van Ophem, P.W.; Duine, J.A. Different types of formaldehyde-oxidizing dehydrogenases in Nocardia species 239: purification and characterization of an NAD-dependent aldehyde dehydrogenase (1990), Arch. Biochem. Biophys., 282, 248-253.
Organisms: Nocardia sp., Nocardia sp. 239
Substrates and products: acetaldehyde + NAD+ + H2O -> acetate + NADH + H+ [Nocardia sp., Nocardia sp. 239]; benzaldehyde + NAD+ + H2O -> benzoate + NADH + H+ [Nocardia sp., Nocardia sp. 239]; formaldehyde + NAD+ + H2O => formate + NADH [Nocardia sp., Nocardia sp. 239]; propanal + NAD+ + H2O -> propionate + NADH [Nocardia sp., Nocardia sp. 239]
Cofactors: no activity with NADP+ [Nocardia sp.]; NAD+ [Nocardia sp.]
Inhibitors (-): 1-butanol [Nocardia sp.]; 1-propanol [Nocardia sp.]; acetaldehyde (substrate inhibition) [Nocardia sp.]; benzaldehyde (substrate inhibition) [Nocardia sp.]; ethanol [Nocardia sp.]; formaldehyde (substrate inhibition) [Nocardia sp.]; H2O2 [Nocardia sp.]; HgCl2 [Nocardia sp.]; methanol [Nocardia sp.]; PCMB [Nocardia sp.]; PMSF [Nocardia sp.]; propanal (substrate inhibition) [Nocardia sp.]
Ki: 2 mM for benzaldehyde [Nocardia sp.]; 2 mM for propanal [Nocardia sp.]; 5 mM for acetaldehyde [Nocardia sp.]; 6 mM for formaldehyde [Nocardia sp.]
KM: 0.006 mM for propanal [Nocardia sp.]; 0.082 mM for acetaldehyde [Nocardia sp.]; 0.33 mM for benzaldehyde [Nocardia sp.]; 0.62 mM for NAD+ (reaction with formaldehyde) [Nocardia sp.]; 0.65 mM for formaldehyde [Nocardia sp.]
Specific activity: 5.4 µmol/min/mg [Nocardia sp.]
Subunits: tetramer (4 * 55000, SDS-PAGE) [Nocardia sp.]
Molecular weight: 55000 Da (4 * 55000, SDS-PAGE) [Nocardia sp.]; 200000 Da (non-denaturing PAGE) [Nocardia sp.]
pH optimum: 9.2 [Nocardia sp.]
Temperature optimum: 37 °C [Nocardia sp.]
pH stability: 7-8 (stable) [Nocardia sp.]
Stability: freezing-thawing cycles do not affect activity [Nocardia sp.]
Storage: -40°C, stable for several months [Nocardia sp.]

Lindahl, R.; Evces, S. Rat liver aldehyde dehydrogenase. II. Isolation and characterization of four inducible isozymes (1984), J. Biol. Chem., 259, 11991-11996.
Organisms: Rattus norvegicus
Substrates and products: benzaldehyde + NAD+ + H2O -> benzoate + NADH + H+ (promotion-associated enzyme, no activity with phenobarbital-inducible enzyme); phenylacetaldehyde + NAD+ + H2O -> phenylacetate + NADH + H+; propanal + NAD+ + H2O -> propionate + NADH
Cofactors: NADP+: promotion-associated enzyme shows 1% of the activity with NAD+, phenobarbital-associated enzyme shows no activity; NAD+
Activators (+): diethylstilbestrol (activates)
Inhibitors (-): Disulfiram; p-hydroxymercuribenzoate
KM: 0.0023 mM for NAD+ (enzyme from promotion phase of hepatocarcinogenesis); 0.0077 mM for NAD+ (phenobarbital-inducible enzyme); 1.3 mM for propanal (enzyme from promotion phase of hepatocarcinogenesis); 1.3 mM for benzaldehyde (phenobarbital-inducible enzyme); 1.4 mM for propanal (phenobarbital-inducible enzyme)
Specific activity: 2.07 µmol/min/mg (enzyme from the promotion phase of hepatocarcinogenesis); 3.86 µmol/min/mg (phenobarbital-inducible enzyme)
Source tissue: liver
pH optimum: 10
pH range: 9-10 (pH 9: about 35% of maximal activity, pH 10: optimum)
Thermal stability: 50 °C (15 min, retains 70% of the original activity)
Purification: enzyme from promotion phase of hepatocarcinogenesis and phenobarbital-inducible enzyme

Vandecasteele, J.P.; Guerrillot, L. Aldehyde dehydrogenases from Pseudomonas aeruginosa (1982), Methods Enzymol., 89, 484-490.
Organisms: Pseudomonas aeruginosa
Substrates and products: acetaldehyde + NAD+ + H2O -> acetate + NADH + H+; butanal + NAD+ + H2O -> butyrate + NADH + H+; decanal + NAD+ + H2O -> decanoate + NADH; hexanal + NAD+ + H2O -> hexanoate + NADH + H+
Cofactors: NAD+
Metals and ions: K+ (slight activation)
Activators (+): NH4+ (slight activation)
KM: 0.0013 mM for decanal; 0.0095 mM for hexanal; 0.044 mM for NAD+ (reaction with butanal); 0.045 mM for Butanal; 0.165 mM for acetaldehyde
Specific activity: 20 µmol/min/mg
Molecular weight: 225000 Da (gel filtration)

Siew, C.; Deitrich, R.A. Localization and characteristics of rat liver mitochondrial aldehyde dehydrogenases (1976), Arch. Biochem. Biophys., 176, 638-649.
Organisms: Rattus norvegicus
Substrates and products: 4-cyanobenzaldehyde + NAD+ + H2O -> 4-cyanobenzoate + NADH; acetaldehyde + NAD+ + H2O -> acetate + NADH + H+; butanal + NAD+ + H2O -> butyrate + NADH + H+; crotonaldehyde + NAD+ + H2O -> crotonate + NADH; formaldehyde + NAD+ + H2O -> formate + NADH; glycolaldehyde + NAD+ + H2O -> glycolate + NADH; glyoxal + NAD+ + H2O -> oxalate + NADH; heptanal + NAD+ + H2O -> heptanoate + NADH; isobutanal + NAD+ + H2O -> isobutyrate + NADH; monochloroacetaldehyde + NAD+ + H2O -> monochloroacetate + NADH; p-carboxybenzaldehyde + NAD+ + H2O -> p-carboxybenzoate + NADH; pentanal + NAD+ + H2O -> pentanoate + NADH; phenylacetaldehyde + NAD+ + H2O -> phenylacetate + NADH + H+; propanal + 3-acetylpyridine-NAD+ + H2O -> propionate + 3-acetylpyridine-NADH; propanal + deamino-NAD+ + H2O -> propionate + deamino-NADH; propanal + NAD+ + H2O -> propionate + NADH; pyruvic aldehyde + NAD+ + H2O -> pyruvate + NADH
Cofactors: no activity with NADP+; NAD+
KM: 0.0007 mM for pentanal; 0.0015 mM for acetaldehyde; 0.003 mM for NAD+ (reaction with propanal); 0.0056 mM for Heptanal; 0.013 mM for Pyruvic aldehyde; 0.014 mM for 4-cyanobenzaldehyde; 0.022 mM for 3-acetylpyridine-NAD+; 0.024 mM for p-Carboxybenzaldehyde; 0.027 mM for phenylacetaldehyde; 0.031 mM for formaldehyde; 0.031 mM for propanal; 0.032 mM for crotonaldehyde; 0.036 mM for Isobutanal; 0.043 mM for Glyoxal; 0.043 mM for Monochloroacetaldehyde; 0.045 mM for glycolaldehyde; 0.326 mM for deamino-NAD+
Specific activity: 0.232 µmol/min/mg (enzyme I)
Localisation: mitochondrion (enzyme I is localized in the matrix)
Source tissue: liver
Molecular weight: 320000 Da (enzyme I, gel filtration)

Inoue, K.; Nishimukai, H.; Yamasawa, K. Purification and partial characterization of aldehyde dehydrogenase from human erythrocytes (1979), Biochim. Biophys. Acta, 569, 117-123.
Organisms: Homo sapiens
Substrates and products: glyceraldehyde + NAD+ + H2O -> glycerate + NADH; glycolaldehyde + NAD+ + H2O -> glycolate + NADH
Cofactors: very low activity; NAD+
Inhibitors (-): Chloral hydrate (competitive with aldehyde); Disulfiram (non-competitive)
Ki: 0.17 mM for Chloral hydrate
KM: 0.00055 mM for cinnamaldehyde; 0.00065 mM for benzaldehyde; 0.015 mM for NAD+; 0.017 mM for acetylaldehyde (at substrate concentrations 0-0.07 mM); 0.18 mM for glycolaldehyde; 0.205 mM for glyceraldehyde; 0.765 mM for propanal (at substrate concentrations 0.8-20 mM); 0.83 mM for acetaldehyde (at substrate concentrations 0.8-20 mM)
Specific activity: 0.462 µmol/min/mg
Source tissue: erythrocyte
Subunits: tetramer (4 * 51500, SDS-PAGE)
Molecular weight: 51500 Da (4 * 51500, SDS-PAGE); 210000 Da (gel filtration)
Storage: -20°C, 20% glycerol, less than 15% loss of activity per months

Coleman, M.; Vontas, J.G.; Hemingway, J. Molecular characterization of the amplified aldehyde oxidase from insecticide resistant Culex quinquefasciatus (2002), Eur. J. Biochem., 269, 768-779.
Organisms: Culex quinquefasciatus
Natural substrates and products: the enzyme may play a role in insecticide resistance
Substrates and products: acetaldehyde + NAD+ + H2O -> acetate + NADH + H+; benzaldehyde + NAD+ + H2O -> benzoate + NADH + H+
Cofactors: NAD+
Metals and ions: Iron (enzyme contains 2 iron-sulfur centres); Molybdenum (enzyme contains a molybdopterin binding domain)
Inhibitors (-): Atrazine; diazinon; menadione; methadone; methidathione; parathion; profidane; S-triazine; thiabendazole
Source tissue: larva

Navarro-Avino, J.P.; Prasad, R.; Miralles, V.J.; Benito, R.M.; Serrano, R. A proposal for nomenclature of aldehyde dehydrogenases in Saccharomyces cerevisiae and characterization of the stress-inducible ALD2 and ALD3 genes (1999), Yeast, 15, 829-842.
Organisms: Saccharomyces cerevisiae
Natural substrates and products: enzyme ALD2 and ALD3 are stress-induced and glucose-repressed
Cofactors: NAD+
Localisation: cytosol (ALDH2 and ALDH3)

Wei, B.; Ni, L.; Hurley, T.D.; Weiner, H. Cooperativity in Nicotinamide Adenine Dinucleotide Binding Induced by Mutations of Arginine 475 Located at the Subunit Interface in the Human Liver Mitochondrial Class 2 Aldehyde Dehydrogenase (2000), Biochemistry, 39, 5295-5302.
Organisms: Homo sapiens
Substrates and products: propanal + NAD+ + H2O -> propionate + NADH
Cofactors: NAD+
Metals and ions: Mg2+ (activates)
KM: Km-values of the 475 and 264 arginine mutants of Oriental variant E847K; 0.037 mM for NAD+ (native enzyme); 0.06 mM for NAD+ (mutant enzyme R264Q); 0.74 mM for NAD+ (mutant enzyme R274E); 0.85 mM for NAD+ (mutant enzyme R475Q); 1.3 mM for NAD+ (mutant enzyme R475Q/R264Q and R475E); 16 mM for NAD+ (mutant enzyme R475E/R264E)
kcat: turnover numbers of the 475 and 264 arginine mutants of Oriental variant E847K; 0.0667 s-1 for NAD+ (mutant enzyme R475E/R264E); 0.2 s-1 for NAD+ (mutant enzyme R264E); 0.3 s-1 for NAD+ (mutant enzyme R475E); 2 s-1 for NAD+ (mutant enzyme R475Q); 2.08 s-1 for NAD+ (mutant enzyme R264Q); 3.5 s-1 for NAD+ (native enzyme)
Localisation: mitochondrion (enzyme ALDH-2)
Variants: R264E (turnover-number is about 6% of that of the native enzyme, Km-value is about 20fold higher than the Km-value of the wild-type enzyme); R264Q (turnover-number is about 50% of that of the native enzyme, Km-value is about 1.6fold higher than the Km-value of the wild-type enzyme); R475E (turnover-number is about 9% of that of the native enzyme, Km-value is about 35fold higher than the Km-value of the wild-type enzyme); R475E/R264E (turnover-number is about 2% of that of the native enzyme, Km-value is about 430fold higher than the Km-value of the wild-type enzyme); R475Q (positive cooperativity in NAD+ binding, Km-value increases 23fold, mutant enzyme is thermally less stable than the native enzyme, the presence of NAD+ restores nativelike stability to the mutant); R475Q/R264Q (Km-value is about 35fold higher than the KM-value of the wild-type enzyme)
Thermal stability: 40 °C (1 min, mutant enzyme R475Q loses 50% of its activity); 50 °C (2 min, complete loss of activity of mutant enzyme R475Q, native enzyme loses 10% of itst activity); 55 °C (1 min, 50% loss of activity of native enzyme)

Fong, W.P.; Choy, K.F. Purification and characterization of grass carp mitochondrial aldehyde dehydrogenase (2001), Chem. Biol. Interact., 130-132, 161-171.
Organisms: Ctenopharyngodon idella
Substrates and products: acetaldehyde + NAD+ + H2O -> acetate + NADH + H+; benzaldehyde + NAD+ + H2O -> benzoate + NADH + H+; enzyme also posseses esterase activity; propanal + NAD+ + H2O -> propionate + NADH
Cofactors: no activity with NADP+; NAD+ (activates esterase activity)
KM: 0.00006 mM for benzaldehyde (pH 9.5); 0.00011 mM for propanal (pH 7.5); 0.00031 mM for acetaldehyde (pH 9.5); 0.00035 mM for propanal (pH 9.5); 0.00036 mM for acetaldehyde (pH 7.5); 0.0367 mM for NAD+ (reaction with acetaldehyde, at pH 9.5); 0.0383 mM for NAD+ (reaction with acetaldehyde, at pH 7.5)
Source tissue: hepatopancreas
Subunits: x * 55000, SDS-PAGE
Molecular weight: 55000 Da (x * 55000, SDS-PAGE)
pH optimum: 9.5
pH range: 7.5-10 (pH 7.5: about 35% of maximal activity, pH 10.0: about 60% of maximal activity)
pH stability: 6.5-8.5 (10 min, less than 10% loss of activity); 9.5 (10 min, 50% loss of activity)

Rashkovetsky, L.G.; Maret, W.; Klyosov, A.A. Human liver aldehyde dehydrogenases: new method of purification of the major mitochondrial and cytosolic enzymes and re-evaluation of their kinetic properties (1994), Biochim. Biophys. Acta, 1205, 301-307.
Organisms: Homo sapiens
Substrates and products: acetaldehyde + NAD+ + H2O -> acetate + NADH + H+
Cofactors: NAD+
KM: 0.18 mM for acetaldehyde (enzyme ALDH-1, pH 7.5); 0.2 mM for acetaldehyde (enzyme ALDH-2, pH 9.5)
kcat: 13.2 s-1 for acetaldehyde (enzyme form ALDH-1, pH 9.5); 19.7 s-1 for acetaldehyde (enzyme form ALDH-2, pH 9.5)
Specific activity: 0.137 µmol/min/mg; 5.5 µmol/min/mg
Localisation: cytosol (enzyme ALDH-1)
Source tissue: liver
Subunits: x * 53000, enzyme form ALDH-2, SDS-PAGE; x * 58000, enzyme form ALDH-1, SDS-PAGE
Molecular weight: 53000 Da (x * 53000, enzyme form ALDH-2, SDS-PAGE); 58000 Da (x * 58000, enzyme form ALDH-1, SDS-PAGE)
Storage: -70°C, pH 6.0, 30 mM potassium phosphate, 1 mM EDTA, 1 nN dithiothreitol, 2 mM benzamidine, 70 mM MES, after half a year of storage with repeated freezing and thawing the activity of both ALDH-1 and ALDH-2 decrease 2fold to 3fold

Nosova, T.; Jokelainen, K.; Kaihovaara, P.; Heine, R.; Jousimies-Somer, H.; Salaspuro, M. Characteristics of aldehyde dehydrogenases of certain aerobic bacteria representing human colonic flora (1998), Alcohol Alcohol., 33, 273-280.
Organisms: Pseudomonas aeruginosa, Pseudomonas aeruginosa IH 35342
Substrates and products: acetaldehyde + NAD+ + H2O -> acetate + NADH + H+ [Pseudomonas aeruginosa, Pseudomonas aeruginosa IH 35342]
Cofactors: NAD+ [Pseudomonas aeruginosa]
Inhibitors (-): cyanamide [Pseudomonas aeruginosa]
KM: 0.205 mM for acetaldehyde [Pseudomonas aeruginosa]

Farres, J.; Wang, X.; Takahashi, K.; Cunningham, S.J.; Wang, T.T.; Weiner, H. Effects of changing glutamate 487 to lysine in rat and human liver mitochondrial aldehyde dehydrogenase. A model to study human (Oriental type) class 2 aldehyde dehydrogenase (1994), J. Biol. Chem., 269, 13854-13860.
Organisms: Homo sapiens, Rattus norvegicus
Substrates and products: acetaldehyde + NAD+ + H2O -> acetate + NADH + H+ [Homo sapiens, Rattus norvegicus]; chloroacetaldehyde + NAD+ + H2O -> chloroacetate + NADH + H+ (activity is twice as fast as with acetaldehyde, native enzyme and mutant enzyme E487K) [Homo sapiens, Rattus norvegicus]; propanal + NAD+ + H2O -> propionate + NADH [Homo sapiens, Rattus norvegicus]
Cofactors: NAD+ [Homo sapiens, Rattus norvegicus]
KM: 0.00008 mM for propanal (native enzyme, pH 7.4) [Rattus norvegicus]; 0.0001 mM for propanal (native enzyme, pH 9.0) [Rattus norvegicus]; 0.0002 mM for propanal (mutant enzyme E487Q, pH 7.4) [Homo sapiens]; 0.0006 mM for propanal (mutant enzyme E487K, pH 7.4) [Rattus norvegicus]; 0.0007 mM for propanal [Rattus norvegicus]; 0.0007 mM for propanal (native enzyme, pH 7.4) [Homo sapiens]; 0.0014 mM for propanal (mutant enzyme E487K, pH 7.4) [Homo sapiens]; 0.0017 mM for propanal (mutant enzyme E487K, pH 9.0) [Rattus norvegicus]; 0.004 mM for NAD+ [Homo sapiens]; 0.004 mM for NAD+ (native enzyme, pH 7.4) [Rattus norvegicus]; 0.07 mM for NAD+ (native enzyme, pH 7.4) [Homo sapiens]; 0.074 mM for NAD+ (native enzyme, pH 9.0) [Rattus norvegicus]; 0.09 mM for NAD+ (mutant enzyme E487Q) [Homo sapiens]; 0.7 mM for NAD+ (mutant enzyme E487K, pH 7.4) [Rattus norvegicus]; 1.1 mM for NAD+ (mutant enzyme E487K, pH 9.0) [Rattus norvegicus]; 7.4 mM for NAD+ (mutant enzyme E487K) [Homo sapiens]
Variants: E487K (mutant enzyme shows altered kinetic properties when compared to wild-type enzyme, The Km-value for NAD+ at pH 7.4 increases more than 150fold, the turnover-number decreases 2-10fold, many oriental people posses this variant of liver mitochondrial aldehyde dehydrogenase and have very low levels of enzyme activity) [Homo sapiens]
Cloning: mutant enzymes expressed in Escherichia coli [Homo sapiens]

Martini, R.; Murray, M. Characterization of the in vivo inhibition of rat hepatic microsomal aldehyde dehydrogenase activity by metyrapone (1996), Biochem. Pharmacol., 51, 1187-1193.
Organisms: Rattus norvegicus
Substrates and products: decanal + NAD+ + H2O -> decanoate + NADH
Cofactors: NAD+
Inhibitors (-): Metyrapone
KM: 0.0071 mM for decanal; 0.2 mM for NAD+ (reaction with decanal)
Localisation: microsome
Source tissue: liver

Kikonyogo, A.; Pietruszko, R. Aldehyde dehydrogenase from adult human brain that dehydrogenates gamma-aminobutyraldehyde: purification, characterization, cloning and distribution (1996), Biochem. J., 316, 317-324.
Organisms: Homo sapiens
Substrates and products: 4-aminobutyraldehyde + NAD+ + H2O -> 4-aminobutyrate + NADH; acetaldehyde + NAD+ + H2O -> acetate + NADH + H+; betaine aldehyde + NAD+ + H2O -> betaine + NADH; glycolaldehyde + NAD+ + H2O -> glycolate + NADH; N-acetyl-4-aminobutyraldehyde + NAD+ + H2O -> N-acetyl-4-aminobutyrate + NADH
Cofactors: NAD+
KM: 0.004 mM for NAD+ (brain enzyme); 0.005 mM for 4-aminobutyrate (enzyme from liver); 0.007 mM for 4-aminobutyrate (enzyme from brain); 0.014 mM for NAD+ (enzyme from liver); 0.04 mM for acetaldehyde (enzyme from brain); 0.05 mM for acetaldehyde (enzyme from liver); 0.11 mM for N-acetyl-4-aminobutyrate (enzyme from liver); 0.14 mM for Betaine aldehyde (enzyme from brain); 0.2 mM for glycolaldehyde (enzyme from brain); 0.24 mM for glycolaldehyde (enzyme from liver); 0.26 mM for Betaine aldehyde (enzyme from liver)
Source tissue: brain; liver
Subunits: x * 55000, SDS-PAGE
Molecular weight: 55000 Da (x * 55000, SDS-PAGE)

Izaguirre, G.; Kikonyogo, A.; Pietruszko, R. Methylglyoxal as substrate and inhibitor of human aldehyde dehydrogenase: comparison of kinetic properties among the three isoenzymes (1998), Comp. Biochem. Physiol. B, 119, 747-754.
Organisms: Homo sapiens
Substrates and products: 4-aminobutyraldehyde + NAD+ + H2O -> 4-aminobutyrate + NADH; acetaldehyde + NAD+ + H2O -> acetate + NADH + H+; betaine aldehyde + NAD+ + H2O -> betaine + NADH; glycolaldehyde + NAD+ + H2O -> glycolate + NADH; methylglyoxal + NAD+ + H2O -> methylglyoxalate + NADH; propanal + NAD+ + H2O -> propionate + NADH
Cofactors: NAD+
Inhibitors (-): methylglyoxal (substrate inhibition)
Ki: 2 mM for methylglyoxal (major component of enzyme E3, pH 9.0); 12 mM for methylglyoxal (minor component of enzyme E3, pH 9.0)
KM: 0.001 mM for 3,4-dihydroxyphenyl acetaldehyde (pH 7.1, isoenzyme 2); 0.002 mM for acetaldehyde (pH 9.0, isoenzyme E2); 0.003 mM for acetaldehyde (pH 7.4, isoenzyme E2); 0.008 mM for 4-aminobutyrate (minor component of enzyme E3, pH 7.4); 0.0086 mM for methylglyoxal (pH 7.4, isoenzyme E2); 0.014 mM for 4-aminobutyrate (major component of enzyme E3, pH 7.4); 0.021 mM for methylglyoxal (pH 9.0, isoenzyme E2); 0.046 mM for glycoaldehyde (isoenzyme 2, pH 7.4); 0.09 mM for Betaine aldehyde (minor component of enzyme E3, pH 7.4); 0.26 mM for Betaine aldehyde (major component of enzyme form E3, pH 7.4); 0.552 mM for methylglyoxal (minor component of enzyme form E3, pH 7.4); 0.586 mM for methylglyoxal (major component of enzyme form E3, pH 7.4); 0.958 mM for methylglyoxal (minor component of enzyme form E3, pH 9.0); 1.876 mM for methylglyoxal (major component of enzyme form E3, pH 9.0)

Klyosov, A.A. Kinetics and specificity of human liver aldehyde dehydrogenases toward aliphatic, aromatic, and fused polycyclic aldehydes (1996), Biochemistry, 35, 4457-4467.
Organisms: Homo sapiens
Substrates and products: 2,4-dinitrobenzaldehyde + NAD+ + H2O -> 2,4-dinitrobenzoate + NADH; 2-naphthaldehyde + NAD+ + H2O -> 2-naphthoate + NADH; 2-quinolinone-4-carboxaldehyde + NAD+ + H2O -> 2-quinolinone-4-carboxylate + NADH; 3,4-dimethoxybenzaldehyde + NAD+ + H2O -> 3,4-dimethoxybenzoate + NADH; 3-pyridinecarboxaldehyde + NAD+ + H2O -> 3-pyridinecarboxylate + NADH; 4-methoxy-1-naphthaldehyde + NAD+ + H2O -> 4-methoxy-1-naphthoate + NADH; 4-nitro-1-naphthaldehyde + NAD+ + H2O -> 4-nitro-1-naphthoate + NADH; 5-(dimethylamino)-2-naphthaldehyde + NAD+ + H2O <=> 5-(dimethylamino)-2-naphthoate + NADH + H+; 5-bromo-1-naphthaldehyde + NAD+ + H2O -> 5-bromo-1-naphthoate + NADH; 5-methoxyindole-3-carboxaldehyde + NAD+ + H2O -> 5-methoxyindole-3-carboxylate + NADH; 5-nitro-1-naphthaldehyde + NAD+ + H2O <=> 5-nitro-1-naphthoate + NADH + H+; 6,7-dimethoxycoumarin-3-carboxaldehyde + NAD+ + H2O <=> 6,7-dimethoxycoumarin-3-carboxylate + NADH + H+; 6,7-dimethoxycoumarin-4-carboxaldehyde + NAD+ + H2O -> 6,7-dimethoxycoumarin-4-carboxylate + NADH; 6-(dimethylamino)-2-naphthaldehyde + NAD+ + H2O -> 6-(dimethylamino)-2-naphthoate + NADH; 6-methoxy-2-quinolinone-4-carboxaldehyde + NAD+ + H2O -> 6-methoxy-2-quinolinone-4-carboxylate + NADH; 7-(dimethylamino)-2-quinolinone-4-carboxaldehyde + NAD+ + H2O -> 7-(dimethylamino)-2-quinolinone-4-carboxylate + NADH; 7-(dimethylamino)-coumarin-3-carboxaldehyde + NAD+ + H2O <=> 7-(dimethylamino)-coumarin-3-carboxylate + NADH + H+; 7-(dimethylamino)coumarin-4-carboxaldehyde + NAD+ + H2O -> 7-(dimethylamino)coumarin-4-carboxylate + NADH; 7-acetoxycoumarin-3-carboxaldehyde + NAD+ + H2O <=> 7-acetoxycoumarin-3-carboxylate + NADH + H+; 7-acetoxycoumarin-4-carboxaldehyde + NAD+ + H2O -> 7-acetoxycoumarin-4-carboxylate + NADH; 7-hydroxycoumarin-3-carboxaldehyde + NAD+ + H2O <=> 7-hydroxycoumarin-3-carboxylate + NADH + H+; 7-hydroxycoumarin-4-carboxaldehyde + NAD+ + H2O -> 7-hydroxycoumarin-4-carboxylate + NADH; 7-methoxy-2-quinolinone-4-carboxaldehyde + NAD+ + H2O -> 7-methoxy-2-quinolinone-4-carboxylate + NADH; 7-methoxycoumarin-3-carboxaldehyde + NAD+ + H2O <=> 7-methoxycoumarin-3-carboxylate + NADH + H+; 7-methoxycoumarin-4-carboxaldehyde + NAD+ + H2O -> 7-methoxycoumarin-4-carboxylate + NADH; acetaldehyde + NAD+ + H2O -> acetate + NADH + H+; alpha-phenylpropanal + NAD+ + H2O -> alpha-phenylpropionate + NADH; benzaldehyde + NAD+ + H2O -> benzoate + NADH + H+; decanal + NAD+ + H2O -> decanoate + NADH; fluorene-2-carboxaldehyde + NAD+ + H2O -> fluorene-2-carboxylate + NADH; formaldehyde + NAD+ + H2O -> formate + NADH (activity with enzyme ALDH-2, no activity with enzyme ALDH-1); heptanal + NAD+ + H2O -> heptanoate + NADH; hexanal + NAD+ + H2O -> hexanoate + NADH + H+; hydrocinnamaldehyde + NAD+ + H2O -> hydrocinnamate + NADH; indole-3-acetaldehyde + NAD+ + H2O -> indole-3-acetate + NADH + H+; indole-3-aldehyde + NAD+ + H2O -> indole-3-carboxylate + NADH; m-hydroxybenzaldehyde + NAD+ + H2O -> m-hydroxybenzoate + NADH + H+; m-methoxybenzaldehyde + NAD+ + H2O -> m-methoxybenzoate + NADH + H+; m-methylbenzaldehyde + NAD+ + H2O -> m-methylbenzoate + NADH; o-hydroxybenzaldehyde + NAD+ + H2O -> o-hydroxybenzoate + NADH + H+; o-methoxybenzaldehyde + NAD+ + H2O -> o-methoxybenzoate + NADH + H+; o-methylbenzaldehyde + NAD+ + H2O -> o-methylbenzoate + NADH; o-nitrobenzaldehyde + NAD+ + H2O -> o-nitrobenzoate + NADH; octanal + NAD+ + H2O -> octanoate + NADH; p-(dimethylamino)-benzaldehyde + NAD+ + H2O -> p-(dimethylamino)benzoate + NADH; p-(dimethylamino)cinnamaldehyde + NAD+ + H2O -> p-(dimethylamino)cinnamate + NADH; p-methoxybenzaldehyde + NAD+ + H2O -> p-methoxybenzoate + NADH + H+; p-methylbenzaldehyde + NAD+ + H2O -> p-methylbenzoate + NADH; p-nitrobenzaldehyde + NAD+ + H2O -> p-nitrobenzoate + NADH; p-nitrocinnamaldehyde + NAD+ + H2O -> p-nitrocinnamate + NADH; pentanal + NAD+ + H2O -> pentanoate + NADH; phenanthrene-9-carboxaldehyde + NAD+ + H2O -> phenanthrene-9-carboxylate + NADH; phenylacetaldehyde + NAD+ + H2O -> phenylacetate + NADH + H+
Substrates and products: propanal + NAD+ + H2O -> propionate + NADH; quinoline-3-carboxaldehyde + NAD+ + H2O -> quinoline-3-carboxylate + NADH; quinoline-4-carboxaldehyde + NAD+ + H2O -> quinoline-4-carboxylate + NADH; trans-cinnamaldehyde + NAD+ + H2O -> trans-cinnamate + NADH
Cofactors: NAD+
Inhibitors (-): 2,4-dinitrobenzaldehyde (substrate inhibition); 2-naphthaldehyde (substrate inhibition); 6-[O-(CH2)5-COOH]-2-naphthaldehyde (substrate inhibition); m-methylbenzaldehyde (substrate inhibition); o-nitrobenzaldehyde (substrate inhibition); p-methylbenzaldehyde (substrate inhibition); p-nitrobenzaldehyde (substrate inhibition); p-nitrocinnamaldehyde (substrate inhibition)
KM: 0.0000004 mM for 5-nitro-1-naphthaldehyde (enzyme ALDH-2); 0.0000004 mM for 5-bromo-1-naphthaldehyde (enzyme ALDH-2); 0.0000007 mM for p-nitrocinnamaldehyde (enzyme ALDH-2); 0.0000023 mM for 6-(dimethylamino)-2-naphthaldehyde (enzyme ALDH-2); 0.0000025 mM for 5-bromo-1-naphthaldehyde (enzyme ALDH-1); 0.0000029 mM for decanal (enzyme form ALDH-1, pH 9.5); 0.0000032 mM for 2,4-dinitrobenzaldehyde (enzyme ALDH-2); 0.000004 mM for phenanthrene-9-carboxaldehyde (enzyme ALDH-2); 0.000005 mM for p-(dimethylamino)cinnamaldehyde (enzyme ALDH-2); 0.0000063 mM for o-nitrobenzaldehyde (enzyme ALDH-2); 0.0000063 mM for 5-(dimethylamino)-2-naphthaldehyde (enzyme ALDH-1); 0.000007 mM for p-nitrobenzaldehyde (enzyme ALDH-2); 0.000008 mM for 2-naphthaldehyde (enzyme ALDH-2); 0.000008 mM for propanal (major component of enzyme E3); 0.00001 mM for propanal (minor component of enzyme E3); 0.000011 mM for 5-nitro-1-naphthaldehyde (enzyme ALDH-1); 0.000012 mM for octanal (enzyme form ALDH-1, pH 9.5); 0.000017 mM for p-methylbenzaldehyde (enzyme ALDH-2); 0.000018 mM for benzaldehyde (enzyme ALDH-2); 0.000018 mM for p-Methoxybenzaldehyde (enzyme ALDH-2); 0.000018 mM for m-methylbenzaldehyde (enzyme ALDH-2); 0.000018 mM for Heptanal (enzyme form ALDH-1, pH 9.5); 0.00002 mM for p-(dimethylamino)-benzaldehyde (enzyme ALDH-2); 0.000022 mM for decanal (enzyme form ALDH-2, pH 9.5); 0.000027 mM for Heptanal (enzyme form ALDH-2, pH 9.5); 0.000028 mM for octanal (enzyme form ALDH-2, pH 9.5); 0.000029 mM for phenylacetaldehyde (enzyme ALDH-2); 0.00003 mM for hexanal (enzyme form ALDH-2, pH 9.5); 0.000034 mM for pentanal (enzyme form ALDH-2, pH 9.5); 0.000035 mM for trans-cinnamaldehyde (enzyme ALDH-2); 0.00004 mM for propanal (minor component of enzyme E3); 0.000041 mM for hexanal (enzyme form ALDH-1, pH 9.5); 0.00005 mM for acetaldehyde (major component of enzyme E3); 0.000054 mM for fluorene-2-carboxaldehyde (enzyme ALDH-1); 0.00006 mM for 7-acetoxycoumarin-3-carboxaldehyde (enzyme ALDH-2); 0.00006 mM for p-(dimethylamino)benzaldehyde (enzyme ALDH-1); 0.000062 mM for 7-(dimethylamino)-coumarin-3-carboxaldehyde (enzyme ALDH-2); 0.000065 mM for 4-methoxy-1-naphthaldehyde (enzyme ALDH-2); 0.00009 mM for m-methoxybenzaldehyde (enzyme ALDH-2); 0.000095 mM for propanal (enzyme form ALDH-2, pH 9.5); 0.00015 mM for Indole-3-acetaldehyde (enzyme ALDH-2); 0.00016 mM for pentanal (enzyme form ALDH-1, pH 9.5); 0.0002 mM for 4-methyoxy-1-naphthaldehyde (enzyme ALDH-1); 0.00028 mM for 7-methoxycoumarin-3-carboxaldehyde (enzyme ALDH-2); 0.00031 mM for Indole-3-acetaldehyde (enzyme ALDH-1); 0.00033 mM for 3,4-dimethoxybenzaldehyde (enzyme ALDH-2); 0.00033 mM for quinoline-3-carboxaldehyde (enzyme ALDH-2); 0.0004 mM for trans-cinnamaldehyde (enzyme ALDH-1); 0.0005 mM for hydrocinnamaldehyde (enzyme ALDH-2); 0.00069 mM for 6,7-dimethoxycoumarin-3-carboxaldehyde (enzyme ALDH-2); 0.0007 mM for propanal (enzyme form ALDH-1, pH 9.5); 0.0008 mM for o-methoxybenzaldehyde (enzyme ALDH-2); 0.0009 mM for p-(dimethylamino)cinnamaldehyde (enzyme ALDH-1); 0.00093 mM for alpha-phenylpropanal (enzyme ALDH-2); 0.00142 mM for p-(dimethylamino)cinnamaldehyde (enzyme ALDH-1); 0.00196 mM for 3-Pyridinecarboxaldehyde (enzyme ALDH-2); 0.00213 mM for 7-(dimethylamino)-2-quinolinone-4-carboxaldehyde (enzyme ALDH-2); 0.0028 mM for quinoline-4-carboxaldehyde (enzyme ALDH-2); 0.0045 mM for propanal (enzyme form ALDH-1, pH 9.5); 0.0054 mM for 6-methoxy-2-quinolinone-4-carboxaldehyde (enzyme ALDH-2); 0.0055 mM for phenylacetaldehyde (enzyme ALDH-1); 0.01-0.02 mM for Indole-3-aldehyde (enzyme ALDH-2); 0.0189 mM for 5-methoxyindole-3-carboxaldehyde (enzyme ALDH-2); 0.05 mM for 7-methoxy-2-quinolinone-4-carboxaldehyde (enzyme ALDH-2); 0.15 mM for 7-hydroxycoumarin-3-carboxaldehyde (enzyme ALDH-2); 0.18 mM for acetaldehyde (enzyme form ALDH-1, pH 9.5); 0.32 mM for formaldehyde (enzyme ALDH-2); 1.3 mM for o-methylbenzaldehyde (enzyme ALDH-2)
kcat: 0.158 s-1 for 5-bromo-1-naphthaldehyde (enzyme ALDH-1); 0.25 s-1 for 5-bromo-1-naphthaldehyde (enzyme ALDH-2); 0.3 s-1 for phenanthrene-9-carboxaldehyde (enzyme ALDH-2); 0.367 s-1 for o-methoxybenzaldehyde (enzyme ALDH-2); 0.45 s-1 for p-nitrocinnamaldehyde (enzyme ALDH-2); 0.55 s-1 for 5-nitro-1-naphthaldehyde (enzyme ALDH-1); 0.617 s-1 for 6-(dimethylamino)-2-naphthaldehyde (enzyme ALDH-2); 0.667 s-1 for 2,4-dinitrobenzaldehyde (enzyme ALDH-2); 0.833 s-1 for 5-nitro-1-naphthaldehyde (enzyme ALDH-2); 0.983 s-1 for 6,7-dimethoxycoumarin-3-carboxaldehyde (enzyme ALDH-2); 0.983 s-1 for 6-methoxy-2-quinolinone-4-carboxaldehyde (enzyme ALDH-2); 1 s-1 for m-hydroxybenzaldehyde (enzyme ALDH-2); 1.08 s-1 for 7-acetoxycoumarin-3-carboxaldehyde (enzyme ALDH-2); 1.23 s-1 for o-nitrobenzaldehyde (enzyme ALDH-2); 1.3 s-1 for 7-(dimethylamino)-coumarin-3-carboxaldehyde (enzyme ALDH-2); 1.42 s-1 for 3,4-dimethoxybenzaldehyde (enzyme ALDH-2); 1.5 s-1 for p-(dimethylamino)cinnamaldehyde (enzyme ALDH-2); 1.57 s-1 for 2-quinolinone-4-carboxaldehyde (enzyme ALDH-2); 2.13 s-1 for p-(dimethylamino)benzaldehyde (enzyme ALDH-1); 2.17 s-1 for 7-(dimethylamino)-2-quinolinone-4-carboxaldehyde (enzyme ALDH-2); 2.33 s-1 for p-(dimethylamino)-benzaldehyde (enzyme ALDH-2); 2.5 s-1 for trans-cinnamaldehyde (enzyme ALDH-2); 2.5 s-1 for p-Methoxybenzaldehyde (enzyme ALDH-2); 2.67 s-1 for 5-(dimethylamino)-2-naphthaldehyde (enzyme ALDH-1); 2.75 s-1 for o-methylbenzaldehyde (enzyme ALDH-2); 2.83 s-1 for fluorene-2-carboxaldehyde (enzyme ALDH-2); 3 s-1 for p-methylbenzaldehyde (enzyme ALDH-2); 3.17 s-1 for 7-methoxycoumarin-3-carboxaldehyde (enzyme ALDH-2); 3.83 s-1 for decanal (enzyme form ALDH-1, pH 9.5); 4 s-1 for 2-naphthaldehyde (enzyme ALDH-2); 4.17 s-1 for hexanal (enzyme form ALDH-1, pH 9.5); 4.17 s-1 for octanal (enzyme form ALDH-2, pH 9.5); 4.33 s-1 for Heptanal (enzyme form ALDH-1, pH 9.5); 4.42 s-1 for 4-methoxy-1-naphthaldehyde (enzyme ALDH-1); 4.5 s-1 for m-methylbenzaldehyde (enzyme ALDH-2); 4.67 s-1 for quinoline-4-carboxaldehyde (enzyme ALDH-2); 5.33 s-1 for 7-methoxy-2-quinolinone-4-carboxaldehyde (enzyme ALDH-2); 5.83 s-1 for benzaldehyde (enzyme ALDH-2); 5.83 s-1 for m-methoxybenzaldehyde (enzyme ALDH-2); 6 s-1 for fluorene-2-carboxaldehyde (enzyme ALDH-1); 7.17 s-1 for p-nitrobenzaldehyde (enzyme ALDH-2); 7.83 s-1 for trans-cinnamaldehyde (enzyme ALDH-1); 7.9 s-1 for 7-(dimethylamino)coumarin-4-carboxaldehyde (enzyme ALDH-2); 8.17 s-1 for p-(dimethylamino)cinnamaldehyde (enzyme ALDH-1); 8.17 s-1 for pentanal (enzyme form ALDH-1, pH 9.5); 8.33 s-1 for 7-hydroxycoumarin-3-carboxaldehyde (enzyme ALDH-2); 9.33 s-1 for Indole-3-acetaldehyde (enzyme ALDH-2); 11.2 s-1 for quinoline-3-carboxaldehyde (enzyme ALDH-2); 11.3 s-1 for Indole-3-acetaldehyde (enzyme ALDH-1); 11.7 s-1 for decanal (enzyme form ALDH-2, pH 9.5); 12.3 s-1 for hydrocinnamaldehyde (enzyme ALDH-2); 13.2 s-1 for acetaldehyde (enzyme form ALDH-1, pH 9.5); 15 s-1 for octanal (enzyme form ALDH-2, pH 9.5); 15.2 s-1 for alpha-phenylpropanal (enzyme ALDH-2); 19.7 s-1 for acetaldehyde (enzyme form ALDH-2, pH 9.5); 19.7 s-1 for propanal (enzyme form ALDH-2); 22.7 s-1 for Heptanal (enzyme form ALDH-2, pH 9.5); 22.8 s-1 for pentanal (enzyme form ALDH-2, pH 9.5); 27.7 s-1 for 3-Pyridinecarboxaldehyde (enzyme ALDH-2); 28.5 s-1 for hexanal (enzyme form ALDH-2, pH 9.5); 30 s-1 for phenylacetaldehyde (enzyme ALDH-2); 50 s-1 for phenylacetaldehyde (enzyme ALDH-1); 67.5 s-1 for formaldehyde (enzyme ALDH-2)
Localisation: mitochondrion (enzyme ALDH-2)
Source tissue: liver

Enzyme: EC 1.2.1.3: aldehyde dehydrogenase (NAD+).
Synonyms: ADH, AdhE, AHD-M1, ALD1A1, ALD4, ALDDH, aldehyde dehydrogenase, aldehyde dehydrogenase (NAD), aldehyde dehydrogenase 1, aldehyde dehydrogenase 1A1, aldehyde dehydrogenase 1A3, aldehyde dehydrogenase 1B1, aldehyde dehydrogenase 2, aldehyde dehydrogenase 3A1, aldehyde dehydrogenase 7A1, aldehyde dehydrogenase class 1, aldehyde dehydrogenase type 2, Aldehyde dehydrogenase [NAD+], Aldehyde dehydrogenase, cytosolic, Aldehyde dehydrogenase, microsomal, aldehyde dehydrogenase-2, aldehyde dehydrogenase7, aldehyde:NAD+ oxidoreductase, ALDH, ALDH 2, ALDH I, ALDH II, ALDH-2, ALDH-E1, ALDH-E2, ALDH1, ALDH1-NL, ALDH1A1, Aldh1a2, Aldh1a3, Aldh1a7, Aldh1b1, ALDH2, ALDH2(1), ALDH2(2), ALDH2(3), ALDH22A1, ALDH2B8, ALDH2C4, ALDH3A1, ALDH3A2, Aldh3b1, ALDH3H1, ALDH5A, ALDH7, Aldh7a1, Aldh8a1, ALDHI, ALDHX, ALHDII, Allergen Alt a 10, aryl-aldehyde dehydrogenases, BADH, benzaldehyde dehydrogenase, Brassica turgor-responsive/drought-induced gene 26 protein, Bt-Aldh, Btg-26, class 1 aldehyde dehydrogenase, class 2 aldehyde dehydrogenase, class I ALDH, CoA-independent aldehyde dehydrogenase, coniferyl-aldehyde dehydrogenase, Cphy_1178, ETA-crystallin, FeaB-K-12, gamma-aminobutyraldehyde dehydrogenase, hALDH2, irreversible NAD+-dependent aldehyde dehydrogenase, K(+)-ACDH, K(+)-activated acetaldehyde dehydrogenase, m-methylbenzaldehyde dehydrogenase, Matured fruit 60 kDa protein, MF-60, Mg(2+)-ACDH, Mg(2+)-activated acetaldehyde dehydrogenase, mitochondrial aldehyde dehydrogenase, NAD+-dependent aldehyde dehydrogenase, NAD+-dependent ALDH, NAD+-linked aldehyde dehydrogenase, NAD+-pimelic semialdehyde-dependent aldehyde dehydrogenase, NAD+-specific ALDH, NAD-aldehyde dehydrogenase, NAD-dependent 4-hydroxynonenal dehydrogenase, NAD-dependent aldehyde dehydrogenase, NAD-linked aldehyde dehydrogenase, Non-lens ALDH1, p-ALDH2, P51, phenylacetaldehyde dehydrogenase, PhnN, phnY, phosphonoacetaldehyde dehydrogenase, phosphonoacetaldehyde oxidase, PM-ALDH9, PnAA dehydrogenase, propionaldehyde dehydrogenase, PuuC, R-aminobutyraldehyde dehydrogenase, RALDH, RALDH(II), RalDH1, Retinal dehydrogenase, retinal dehydrogenase type I, sALDH, salvery aldehyde dehydrogenase, ThnG, Turgor-responsive protein 26G, yALDH, YneI
KEGG pathways: Alanine, aspartate and glutamate metabolism; Aminobenzoate degradation; Arginine and proline metabolism; Ascorbate and aldarate metabolism; Biosynthesis of secondary metabolites; Butanoate metabolism; Chloroalkane and chloroalkene degradation; Fatty acid degradation; Geraniol degradation; Glycerolipid metabolism; Glycine, serine and threonine metabolism; Glycolysis / Gluconeogenesis; Glyoxylate and dicarboxylate metabolism; Histidine metabolism; Limonene and pinene degradation; Lysine degradation; Methane metabolism; Microbial metabolism in diverse environments; Naphthalene degradation; Nicotinate and nicotinamide metabolism; Pantothenate and CoA biosynthesis; Pentose and glucuronate interconversions; Phenylalanine metabolism; Phosphonate and phosphinate metabolism; Propanoate metabolism; Pyruvate metabolism; Retinol metabolism; Tryptophan metabolism; Tyrosine metabolism; Valine, leucine and isoleucine degradation; beta-Alanine metabolism
MetaCyc pathways: (S)-propane-1,2-diol degradation; 1,2-dichloroethane degradation; 1,3-dimethylbenzene degradation to 3-methylbenzoate; 1,4-dimethylbenzene degradation to 4-methylbenzoate; 2-aminoethylphosphonate degradation II; 3-chlorotoluene degradation II; 3-methyl-branched fatty acid alpha-oxidation; 4-aminobutanoate degradation I; 4-aminobutanoate degradation III; 4-aminobutanoate degradation IV; 4-coumarate degradation (aerobic); 4-coumarate degradation (anaerobic); 4-hydroxybenzoate biosynthesis I (eukaryotes); 4-hydroxybenzoate biosynthesis IV (plants); 4-hydroxymandelate degradation; 4-nitrotoluene degradation I; 4-toluenecarboxylate degradation; D-arabinose degradation II; D-arabinose degradation III; D-galactarate degradation II; D-galacturonate degradation II; D-glucarate degradation II; D-glucuronate degradation II; D-phenylglycine degradation; D-xylose degradation III; D-xylose degradation V; Entner-Doudoroff pathway III (semi-phosphorylative); GABA shunt I; GABA shunt II; L-arabinose degradation III; L-arginine degradation IX (arginine:pyruvate transaminase pathway); L-arginine degradation VIII (arginine oxidase pathway); L-carnitine biosynthesis; L-lactaldehyde degradation (aerobic); L-lysine degradation I; L-lysine degradation X; L-lysine degradation XI; L-lyxonate degradation; L-phenylalanine degradation II (anaerobic); L-phenylalanine degradation IV (mammalian, via side chain); L-rhamnose degradation II; L-tryptophan degradation V (side chain pathway); L-tryptophan degradation X (mammalian, via tryptamine); N-methylpyrrolidone degradation; alkane oxidation; aromatic biogenic amine degradation (bacteria); benzoate biosynthesis II (CoA-independent, non-beta-oxidative); benzoate biosynthesis III (CoA-dependent, non-beta-oxidative); beta myrcene degradation; beta-alanine biosynthesis I; beta-alanine biosynthesis IV; carbaryl degradation; ceramide and sphingolipid recycling and degradation (yeast); ceramide degradation by alpha-oxidation; choline degradation I; choline degradation IV; cytosolic NADPH production (yeast); dopamine degradation; ethanol degradation II; ethanol degradation III; ethanol degradation IV; ethylene glycol degradation; fatty acid alpha-oxidation I (plants); formaldehyde oxidation IV (thiol-independent); geraniol and nerol degradation; glycine betaine biosynthesis I (Gram-negative bacteria); glycine betaine biosynthesis II (Gram-positive bacteria); glycine betaine biosynthesis III (plants); histamine degradation; hypotaurine degradation; isopropylamine degradation; juvenile hormone III biosynthesis I; juvenile hormone III biosynthesis II; lactate biosynthesis (archaea); limonene degradation IV (anaerobic); mandelate degradation I; methanol oxidation to carbon dioxide; methylglyoxal degradation V; methylglyoxal degradation VI; methylglyoxal degradation VII; mitochondrial NADPH production (yeast); naphthalene degradation (aerobic); nitroglycerin degradation; noradrenaline and adrenaline degradation; octane oxidation; phenylethanol degradation; phenylethylamine degradation I; phenylethylamine degradation II; phytol degradation; pinoresinol degradation; putrescine degradation I; putrescine degradation III; putrescine degradation IV; putrescine degradation V; pyruvate fermentation to (R)-acetoin I; pyruvate fermentation to acetate VIII; salicin biosynthesis; salicortin biosynthesis; serotonin degradation; sphingosine and sphingosine-1-phosphate metabolism; styrene degradation; toluene degradation to benzoate; trans-4-hydroxy-L-proline degradation II; trans-caffeate degradation (aerobic); vanillin and vanillate degradation I; vanillin and vanillate degradation II
BRENDA pathways: 4-hydroxymandelate degradation; Entner Doudoroff pathway; L-lactaldehyde degradation; acetate fermentation; acetoin degradation; aerobic toluene degradation; alanine metabolism; arginine metabolism; carnitine metabolism; degradation of pentoses; glutamate and glutamine metabolism; glycine betaine biosynthesis; glycolysis; non-pathway related; octane oxidation; phenylalanine metabolism; proline metabolism; propanol degradation; serotonin metabolism; tryptophan metabolism
Van Ophem 1990, Protein: 239 [Nocardia sp., Nocardia sp. 239]
Lindahl 1984a, Protein: enzyme from the promotion phase of hepatocarcinogenesis and phenobabital-inducible enzyme
Siew 1976, Protein: enzyme I
Navarro-Avino 1999, Protein: ALD3; ALD2
Nosova 1998, Protein: IH 35342 [Pseudomonas aeruginosa, Pseudomonas aeruginosa IH 35342]
Izaguirre 1998, Protein: isoenzyme E1, E2, and E3